MNXR182396: SHIKIMATE-PQQ-RXN.c.metaexp.CPD-9958_UBIQUINONE-10

Reaction: ubiquinol-10 (MNXM1108515) + 3-dehydroshikimate (MNXM611) = ubiquinone-10 (MNXM1364539) + shikimate (MNXM602)
Mass and charge balanced.
Compounds:
- ubiquinol-10 (MNXM1108515; chebi:64183), C59H92O4, charge 0, SMILES COC1=C(O)C(C)=C(C/C=C(\C)CC/C=C(\C)CC/C=C(\C)CC/C=C(\C)CC/C=C(\C)CC/C=C(\C)CC/C=C(\C)CC/C=C(\C)CC/C=C(\C)CCC=C(C)C)C(O)=C1OC
- 3-dehydroshikimate (MNXM611; chebi:16630), C7H7O5, charge -1, SMILES O=C([O-])C1=CC(=O)[C@@H](O)[C@H](O)C1
- ubiquinone-10 (MNXM1364539; chebi:46245), C59H90O4, charge 0, SMILES COC1=C(OC)C(=O)C(C/C=C(\C)CC/C=C(\C)CC/C=C(\C)CC/C=C(\C)CC/C=C(\C)CC/C=C(\C)CC/C=C(\C)CC/C=C(\C)CC/C=C(\C)CCC=C(C)C)=C(C)C1=O
- shikimate (MNXM602; chebi:36208), C7H9O5, charge -1, SMILES O=C([O-])C1=C[C@@H](O)[C@@H](O)[C@H](O)C1
EC numbers: 1.1.5.8 (quinate/shikimate dehydrogenase (quinone))

The same reaction in each source database:
- ModelSEED rxn37553 (SHIKIMATE-PQQ-RXN.c.metaexp.CPD-9958_UBIQUINONE-10): Shikimate + Ubidecarenone = 3-Dehydroshikimate + ubiquinol(10)
- ModelSEED rxn37560 (SHIKIMATE-PQQ-RXN.e.metaexp.CPD-9958_UBIQUINONE-10): Shikimate + Ubidecarenone = 3-Dehydroshikimate + ubiquinol(10)
